Agammaglobulinemias
KEGG disease H00085
Category: Immune system disease

There are three major categories of antibody deficiencies: (a) defects in early B cell development, (b) hyper-IgM syndromes (also called class switch recombination defects), and (c) common variable immunodeficiency (CVID). Category (a) consists of agammaglobulinaemias (AGM). Defects in early B cell development are characterized by the onset of recurrent bacterial infections in the first 5 years of life, profound hypogammaglobulinemia, markedly reduced or absent B cells in the peripheral circulation, and (in the bone marrow) a severe block in B cell differentiation before the production of surface immunoglobulin-positive B cells. Mutations in Btk, the gene responsible for X-linked agammaglobulinemia (XLA), account for approximately 85% of affected patients. Approximately half of the remaining patients have mutations in genes encoding components of the pre-B cell receptor (pre-BCR) or BCR, including mu heavy chain (IGHM); the signal transduction molecules Ig-alpha (CD79A) and Ig-beta (CD79B); and lambda 5 (IGLL1), which forms the surrogate light chain with Vpre-B. A small number of patients with defects in BLNK, a scaffold protein that assembles signal transduction molecules activated by cross-linking of the BCR, have been reported.

## Genes
- (AGMX1) BTK (Bruton tyrosine kinase)
- (AGMX2) SH3KBP1 (SH3 domain containing kinase binding protein 1)
- (AGM2) IGLL1 (immunoglobulin lambda like polypeptide 1)
- (AGM3) CD79A (CD79a molecule)
- (AGM4) BLNK (B cell linker)
- (AGM5) LRRC8A (leucine rich repeat containing 8 VRAC subunit A)
- (AGM6) CD79B (CD79b molecule)
- (AGM7) PIK3R1 (phosphoinositide-3-kinase regulatory subunit 1)
- (AGM8A/8B) TCF3 (transcription factor 3)
- (AGM9) SLC39A7 (solute carrier family 39 member 7)
- (AGM10) SPI1 (Spi-1 proto-oncogene)

## Pathways
- PI3K-Akt signaling pathway (hsa04151)
- B cell receptor signaling pathway (hsa04662)

## Networks
- TCR/BCR signaling (nt06537)

## Parent group
- Disorders of adaptive immunity
- Primary immunodeficiency disease

## Subgroups
- Agammaglobulinaemia, X-linked (AGMX)

## Classification
- Human diseases in ICD-11 classification > 04 Diseases of the immune system > Primary immunodeficiencies > 4A01  Primary immunodeficiencies due to disorders of adaptive immunity
- Pathway-based classification of diseases > Immune system > nt06537  TCR/BCR signaling

## Comment
- AGM1 is caused by homozygous or compound heterozygous mutation in the mu heavy-chain gene (IGHM).

## Cross-references
- ICD-11: 4A01.00
- MeSH: D000361
- OMIM: 300755 300310 601495 613500 613501 613502 613506 612692 615214 616941 619824 619693 619707

## References
- Conley ME et al. Primary B cell immunodeficiencies: comparisons and contrasts. Annu Rev Immunol 27:199-227 (2009) doi:10.1146/annurev.immunol.021908.132649
- Morra M et al. Genetic diagnosis of primary immune deficiencies. Immunol Allergy Clin North Am 28:387-412, x (2008) doi:10.1016/j.iac.2008.01.004
- Gao S et al. Clinical characteristics and prenatal diagnosis for 22 families in Henan Province of China with X-linked agammaglobulinemia (XLA) related to Bruton's tyrosine kinase (BTK) gene mutations. BMC Med Genet 21:131 (2020) PMID:32552675 [AGMX1]
- Keller B et al. Germline deletion of CIN85 in humans with X chromosome-linked antibody deficiency. J Exp Med 215:1327-1336 (2018) PMID:29636373 [AGMX2]
- Yel L et al. Mutations in the mu heavy-chain gene in patients with agammaglobulinemia. N Engl J Med 335:1486-93 (1996) PMID:8890099 [AGM1]
- Minegishi Y et al. Mutations in the human lambda5/14.1 gene result in B cell deficiency and agammaglobulinemia. J Exp Med 187:71-7 (1998) PMID:9419212 [AGM2]
- Minegishi Y et al. Mutations in Igalpha (CD79a) result in a complete block in B-cell development. J Clin Invest 104:1115-21 (1999) PMID:10525050 [AGM3]
- Lagresle-Peyrou C et al. The BLNK adaptor protein has a nonredundant role in human B-cell differentiation. J Allergy Clin Immunol 134:145-54 (2014) PMID:24582315 [AGM4]
- Sawada A et al. A congenital mutation of the novel gene LRRC8 causes agammaglobulinemia in humans. J Clin Invest 112:1707-13 (2003) PMID:14660746 [AGM5]
- Dobbs AK et al. Cutting edge: a hypomorphic mutation in Igbeta (CD79b) in a patient with immunodeficiency and a leaky defect in B cell development. J Immunol 179:2055-9 (2007) PMID:17675462 [AGM6]
- Conley ME et al. Agammaglobulinemia and absent B lineage cells in a patient lacking the p85alpha subunit of PI3K. J Exp Med 209:463-70 (2012) PMID:22351933 [AGM7]
- Boisson B et al. A recurrent dominant negative E47 mutation causes agammaglobulinemia and BCR(-) B cells. J Clin Invest 123:4781-5 (2013) PMID:24216514 [AGM8A]
- Ben-Ali M et al. Homozygous transcription factor 3 gene (TCF3) mutation is associated with severe hypogammaglobulinemia and B-cell acute lymphoblastic leukemia. J Allergy Clin Immunol 140:1191-1194.e4 (2017) PMID:28532655 [AGM8B]
- Anzilotti C et al. An essential role for the Zn(2+) transporter ZIP7 in B cell development. Nat Immunol 20:350-361 (2019) PMID:30718914 [AGM9]
- Le Coz C et al. Constrained chromatin accessibility in PU.1-mutated agammaglobulinemia patients. J Exp Med 218:e20201750 (2021) PMID:33951726 [AGM10]
